Pathway figure: Statins exhibit pro-angiogenic properties
Paper: β-Caryophyllene and Statins in Bone Fracture Healing – A Narrative Review. Hilik Marom, et al. Orthop Res Rev. 2025;17(NA). PMC11771162, F3
Candidate Homo sapiens genes, from OCR of the figure and alias matching: RHO, SMAD3, BMP2

Caption: Statins exhibit pro-angiogenic properties. They modulate various pathways. They enhance estrogen receptor expression, inhibit osteoclast differentiation by modulating the OPG/RANKL/RANK signaling pathway, and promote bone formation (depicted in red). They inhibit actin depolymerization and enhance osteoblast differentiation leading to bone formation via the FPP/GGPP/Rho/BMP-2/P13-K pathway and VEGF (depicted in blue). They also activate TGF-β signaling by activating Smad3, essential for maintaining bone mass. Deletion of Smad3 decreases bone formation due to increased osteoblast apoptosis. Statins induce Smad3 expression, promoting bone formation (depicted in green)
